Organism: Homo sapiens
Source: HGNC, mainclass

Members (7):
- MYLK, MYLK2, MYLK3, MYLK4, OBSCN, SPEG, TTN

Category: Myosin light chain kinase family